One subsystem of Koduru2022 - Leuconostoc mesenteroides subsp. mesenteroides ATCC 8293 (BioModels MODEL2311240001), a genome-scale metabolic model of Leuconostoc mesenteroides subsp. mesenteroides ATCC 8293: 6 reactions and 17 genes.

1. cytochrome bd-type quinol oxidase, subunit 1, EC 1.10.3.11
   Oxygen + 2 Ubiquinol-8 -> 2 H2O + 2 Ubiquinone-8  (cytoplasm)
   Genes: LEUM_RS02740 Closed in the default model.

2. Quinone reductase, EC 1.6.5.5
   H+ + NADPH + Ubiquinone-8 -> NADP+ + Ubiquinol-8  (cytoplasm)
   Genes: LEUM_RS04625 or LEUM_RS05805 Closed in the default model.

3. nucleoside-triphosphatase (ATP), EC 3.6.1.15
   ATP + H2O -> ADP + H+ + Phosphate  (cytoplasm)
   Genes: LEUM_RS02320 or LEUM_RS06120 or LEUM_RS09390

4. ATP phosphohydrolase, EC 3.6.3.14
   ADP [cytoplasm] + 4 H+ [extracellular] + Phosphate [cytoplasm] <-> ATP [cytoplasm] + H2O [cytoplasm] + 3 H+ [cytoplasm]
   Genes: LEUM_RS09095 and atpD [LEUM_RS09100] and LEUM_RS09105 and atpA [LEUM_RS09110] and atpH [LEUM_RS09115] and atpF [LEUM_RS09120] and atpE [LEUM_RS09125] and atpB [LEUM_RS09130]

5. NADH dehydrogenase (methylmenaquinone7 & no proton), EC 1.6.5.3
   H+ + Menaquinone 7 + NADH -> Menaquinol 7 + NAD+  (cytoplasm)
   Genes: LEUM_RS01080 or LEUM_RS10065

6. menaquinol oxidase (7:1 protons), EC 1.10.3.11
   2 H+ [cytoplasm] + Menaquinol 7 [cytoplasm] + 0.5 Oxygen [cytoplasm] -> H2O [cytoplasm] + 2 H+ [extracellular] + Menaquinone 7 [cytoplasm]
   Genes: cydB [LEUM_RS02745] and LEUM_RS02740

Subsystem: Oxidative phosphorylation